Regulated operon: ycxCB
Species: Bacillus subtilis 168
Database: DBTBS 4.1

Genes
Genes Synonyms Direction Genome position Function COG ID
ycxC
- 405069..406007 COG0697GER
ycxB
- 404458..405015

 

Operon evidence: Northern blotting (1.6 kb transcript)
Reference: BSORF
Comments: Northern blotting results in BSORF suggests the existence of an internal promoter in front of ycxB, leading to a 0.6 kb transcript.

Promoters

No Data

Terminator

Terminator sequence Absolute position Position from stop codon Free energy [kcal/mol] Downstream of
AAAAAGGATCAGCATTGACAGTGCTGATCCTTTTATATTGAATGG
     >>>>>>>>>>     <<<<<<<<<<
404446..404470
-12..12
-18.1
ycxB
